Reaction: pyridoxamine:oxygen oxidoreductase (deaminating)
KEGG reaction R01710

Equation
Pyridoxamine + H2O + Oxygen <=> Pyridoxal + Ammonia + Hydrogen peroxide

Compounds
H2O (C00001, H2O)
Oxygen (C00007, O2)
Ammonia (C00014, NH3)
Hydrogen peroxide (C00027, H2O2)
Pyridoxal (C00250, C8H9NO3)
Pyridoxamine (C00534, C8H12N2O2)

Substrate-product pairs
Pyridoxal / Pyridoxamine (RC00048)
Oxygen / Hydrogen peroxide (RC02755)

Pathways
Vitamin B6 metabolism (map00750)
Metabolic pathways (map01100)
Microbial metabolism in diverse environments (map01120)

Enzymes
pyridoxal 5'-phosphate synthase (EC 1.4.3.5)

Orthologs
pyridoxamine 5'-phosphate oxidase (pdxH, PNPO, K00275): human PNPO; budding yeast PDX3, YGR017W; Arabidopsis AT2G46580; E. coli pdxH
pyridoxal 5'-phosphate synthase / NAD(P)H-hydrate epimerase (PPOX, K23998): Arabidopsis PPOX

Cross-references
RHEA: 30778
